Gpat4 (MGI:MGI:2142716)
Organism: Mus musculus
Type: Gene Ontology causal activity model

Annotated activities:
- Gpat4 acts causally upstream of or within glandular epithelial cell maturation (occurs in mammary gland epithelium; results in maturation of glandular secretory epithelial cell) [PMID 16449762]
- Gpat4 acts causally upstream of or within diacylglycerol metabolic process (occurs in mammary gland) [PMID 16449762]
- Gpat4 acts causally upstream of or within triglyceride metabolic process (occurs in skin) [PMID 16436371]
- Gpat4 acts causally upstream of or within diacylglycerol metabolic process (occurs in skin) [PMID 16436371]
- Gpat4 acts causally upstream of or within mammary gland development (results in development of mammary gland epithelium) [PMID 16449762]
- Gpat4 acts causally upstream of or within triglyceride metabolic process (occurs in mammary gland) [PMID 16449762]
- Gpat4 acts causally upstream of or within fatty acid metabolic process (occurs in skin) [PMID 16436371]
- Gpat4 acts causally upstream of or within regulation of multicellular organism growth [PMID 16436371]
- Gpat4 acts causally upstream of or within lactation [PMID 16449762]
Other statements:
- Gpat4 (located in endoplasmic reticulum) [PMID 16449762]